EC 2.7.7.82: CMP-N,N'-diacetyllegionaminic acid synthase

Class: Transferases (EC 2.-.-.-) > Transferring phosphorus-containing groups (EC 2.7.-.-) > Nucleotidyltransferases (EC 2.7.7.-)
Reaction catalysed:
- N,N-diacetyllegionaminate + CTP = CMP-N,N-diacetyllegionaminate + diphosphate
Rhea reactions: N,N-diacetyllegionaminate + CTP = CMP-N,N-diacetyllegionaminate + diphosphate (RHEA:34675)
Comments:
- Isolated from the bacteria Legionella pneumophila and Campylobacter jejuni.
- Involved in biosynthesis of legionaminic acid, a sialic acid-like derivative that is incorporated into virulence-associated cell surface glycoconjugates which may include lipopolysaccharide (LPS), capsular polysaccharide, pili and flagella.

Swiss-Prot proteins (2 in 2 organisms):
- Campylobacter jejuni subsp. jejuni serotype O:2 (strain ATCC 700819 / NCTC 11168): legF (Q0P8S7)
- Legionella pneumophila subsp. pneumophila (strain Philadelphia 1 / ATCC 33152 / DSM 7513): neuA (Q5ZXI0)
